Participants:
- a neolactoside nLc4Cer [β-D-Gal-(1→4)-β-D-GlcNAc-(1→3)-β-D-Gal-(1→4)-β-D-Glc-(1↔1')-Cer]: CHEBI:90376; formula C30H50N2O23R2, charge 0; SMILES *C(=O)N[C@@H](CO[C@@H]1O[C@H](CO)[C@@H](O[C@@H]2O[C@H](CO)[C@H](O)[C@H](O[C@@H]3O[C@H](CO)[C@@H](O[C@@H]4O[C@H](CO)[C@H](O)[C@H](O)[C@H]4O)[C@H](O)[C@H]3NC(C)=O)[C@H]2O)[C@H](O)[C@H]1O)[C@@H](*)O
- UDP-N-acetyl-alpha-D-glucosamine [UDP-N-acetyl-α-D-glucosamine(2−)]: CHEBI:57705; formula C17H25N3O17P2, charge -2; SMILES CC(=O)N[C@H]1[C@@H](OP(=O)([O-])OP(=O)([O-])OC[C@H]2O[C@@H](n3ccc(=O)[nH]c3=O)[C@H](O)[C@@H]2O)O[C@H](CO)[C@@H](O)[C@@H]1O
- a neolactoside IV(3)-beta-GlcNAc-nLc4Cer [N-acetyl-β-D-glucosaminyl-(1→3)-β-D-galactosyl-(1→4)-N-acetyl-β-D-glucosaminyl-(1→3)-β-D-galactosyl-(1→4)-β-D-glucosyl-(1↔1')-ceramide]: CHEBI:144378; formula C38H63N3O28R2, charge 0; SMILES [1*][C@@H](O)[C@H](CO[C@@H]1O[C@H](CO)[C@@H](O[C@@H]2O[C@H](CO)[C@H](O)[C@H](O[C@@H]3O[C@H](CO)[C@@H](O[C@@H]4O[C@H](CO)[C@H](O)[C@H](O[C@@H]5O[C@H](CO)[C@@H](O)[C@H](O)[C@H]5NC(C)=O)[C@H]4O)[C@H](O)[C@H]3NC(C)=O)[C@H]2O)[C@H](O)[C@H]1O)NC([2*])=O
- UDP [UDP(3−)]: CHEBI:58223; formula C9H11N2O12P2, charge -3; SMILES O=c1ccn([C@@H]2O[C@H](COP(=O)([O-])OP(=O)([O-])[O-])[C@@H](O)[C@H]2O)c(=O)[nH]1
- H(+) [hydron]: CHEBI:15378; formula H, charge 1; SMILES [H+]
Reaction SMILES (left to right): *C(=O)N[C@@H](CO[C@@H]1O[C@H](CO)[C@@H](O[C@@H]2O[C@H](CO)[C@H](O)[C@H](O[C@@H]3O[C@H](CO)[C@@H](O[C@@H]4O[C@H](CO)[C@H](O)[C@H](O)[C@H]4O)[C@H](O)[C@H]3NC(C)=O)[C@H]2O)[C@H](O)[C@H]1O)[C@@H](*)O.CC(=O)N[C@H]1[C@@H](OP(=O)([O-])OP(=O)([O-])OC[C@H]2O[C@@H](N3C=CC(=O)NC3=O)[C@H](O)[C@@H]2O)O[C@H](CO)[C@@H](O)[C@@H]1O>>[1*][C@@H](O)[C@H](CO[C@@H]1O[C@H](CO)[C@@H](O[C@@H]2O[C@H](CO)[C@H](O)[C@H](O[C@@H]3O[C@H](CO)[C@@H](O[C@@H]4O[C@H](CO)[C@H](O)[C@H](O[C@@H]5O[C@H](CO)[C@@H](O)[C@H](O)[C@H]5NC(C)=O)[C@H]4O)[C@H](O)[C@H]3NC(C)=O)[C@H]2O)[C@H](O)[C@H]1O)NC([2*])=O.O=C1C=CN([C@@H]2O[C@H](COP(=O)([O-])OP(=O)([O-])[O-])[C@@H](O)[C@H]2O)C(=O)N1.[H+]
Status: approved, chemically balanced.

Literature: PMID:8489255

These participants make up RHEA:58464: a neolactoside nLc4Cer + UDP-N-acetyl-alpha-D-glucosamine = a neolactoside IV(3)-beta-GlcNAc-nLc4Cer + UDP + H(+)
General form of 1 reaction(s):
- a neolactoside nLc4Cer(d18:1(4E)) + UDP-N-acetyl-alpha-D-glucosamine = a neolactoside IV(3)-beta-GlcNAc-nLc4Cer(d18:1(4E)) + UDP + H(+) (RHEA:23004)
